Caption: Proposed biosynthetic pathway for fusaric acid biosynthesis in Fusarium species. Modified from []
Paper: Environmental pH modulates transcriptomic responses in the fungus Fusarium sp. associated with KSHB Euwallacea sp. near fornicatus. Diana Sánchez-Rangel, et al. BMC Genomics. 2018;19:721. PMC6167834, F7
Pathway figure: Proposed biosynthetic pathway for fusaric acid biosynthesis in Fusarium species
